orotidine 5'-phosphate(3-)
Type: small molecule
Organism: Homo sapiens
Identifier: CHEBI:57538

Targets:
- orotidine 5'-phosphate(3-) (small molecule) up-regulates the quantity of UMP (small molecule) as its precursor. PMID 2912371